Pathway: 1-deoxy-D-xylulose 5-phosphate biosynthesis
Organism: Buchnera aphidicola subsp. Acyrthosiphon pisum (strain 5A)

Class: Metabolic intermediate biosynthesis

Sub-pathway: 1-deoxy-D-xylulose 5-phosphate from D-glyceraldehyde 3-phosphate and pyruvate
Step 1 of 1: 1-deoxy-D-xylulose-5-phosphate synthase, gene dxs (BUAP5A_457), UniProt B8D9P1, EC 2.2.1.7
  D-glyceraldehyde 3-phosphate + pyruvate + H(+) = 1-deoxy-D-xylulose 5-phosphate + CO2 [RHEA:12605]
  Cofactors: Mg(2+), thiamine diphosphate
  Function: Catalyzes the acyloin condensation reaction between C atoms 2 and 3 of pyruvate and glyceraldehyde 3-phosphate to yield 1-deoxy-D-xylulose-5-phosphate (DXP).
  Evidence for the pathway: by sequence model
